MNXR202997: reaction in the MetaNetX namespace

Reaction: 2-naphthyl sulfate + phenol = phenyl sulfate + 2-naphthol
Mass and charge balanced.
Compounds:
- 2-naphthyl sulfate (MNXM1128603; chebi:167170), C10H7O4S, charge -1, SMILES O=S(=O)([O-])OC1=CC2=CC=CC=C2C=C1
- phenol (MNXM320; chebi:15882), C6H6O, charge 0, SMILES OC1=CC=CC=C1
- phenyl sulfate (MNXM2415; chebi:85289), C6H5O4S, charge -1, SMILES O=S(=O)([O-])OC1=CC=CC=C1
- 2-naphthol (MNXM4973; chebi:10432), C10H8O, charge 0, SMILES OC1=CC=C2C=CC=CC2=C1

The same reaction in each source database:
- Rhea 79267: 2-naphthyl sulfate + phenol = phenyl sulfate + 2-naphthol
